MNXR176488: S-adenosyl-L-methionine:flavonoid 4'-O-methyltransferase

Reaction: S-adenosyl-L-homocysteine (MNXM1102167) + H(+) (MNXM1) + 4-Methoxyflavanones (MNXM731223) = S-adenosyl-L-methionine (MNXM1363767) + 4-Hydroxyflavanones (MNXM726005)
Mass and charge balanced.
EC numbers: 2.1.1.231 (flavonoid 4'-O-methyltransferase)

The same reaction in each source database:
- ModelSEED rxn23128 (S-adenosyl-L-methionine:flavonoid 4'-O-methyltransferase; 4'-hydroxyisoflavone methyltransferase; RXN-12719.c; SOMT-2; flavonoid 4'-O-methyltransferase): S-Adenosyl-L-methionine + 4-Hydroxyflavanones = S-Adenosyl-homocysteine + H+ + 4-Methoxyflavanones
